Disease: CBL syndrome
KEGG disease H02190
Also called: Noonan syndrome-like disorder with juvenile myelomonocytic leukemia
Category: Congenital malformation

CBL is a ubiquitously expressed E3 ubiquitin ligase that negatively regulates intracellular signalling downstream of receptor tyrosine kinases. Missense CBL mutations cause impaired growth, developmental delay, and cryptorchidism resembling Noonan syndrome. In addition, patients have distinctive facial features, cardiovascular malformation, cerebellar vermis hypoplasia, and predisposition to juvenile myelomonocytic leukaemia.

## Genes
* CBL (Cbl proto-oncogene)

## Pathways
* ErbB signaling pathway (hsa04012)
* Insulin signaling pathway (hsa04910)
* Endocytosis (hsa04144)

## Networks
* MAPK signaling (nt06526)

## Parent group
* Noonan syndrome and related disorders

## Classification
* Human diseases in ICD-11 classification > 20 Developmental anomalies > Multiple developmental anomalies or syndromes > LD2F  Syndromes with multiple structural anomalies, without predominant body system involvement
* Pathway-based classification of diseases > Signal transduction > nt06526  MAPK signaling

## Cross-references
* ICD-11: LD2F.1Y
* OMIM: 613563

## References
* Niemeyer CM et al. Germline CBL mutations cause developmental abnormalities and predispose to juvenile myelomonocytic leukemia. Nat Genet 42:794-800 (2010) doi:10.1038/ng.641
* Roberts AE et al. Noonan syndrome. Lancet 381:333-42 (2013) doi:10.1016/S0140-6736(12)61023-X
